Organism: Pseudomonas aeruginosa PAO1
Location: Unknown
Specific function: catalytic activity

Gene Ontology:
Function: catalytic activity

Protein: probable epoxide hydrolase (PA3994)